Decrease, Reproduction leads to Decrease, Population growth rate
Key event relationship 2336, AOP-Wiki
Upstream event: Decrease, Reproduction
Downstream event: Decrease, Population growth rate

Part of:
- Deposition of ionizing energy leading to population decline via inhibition of photosynthesis (AOP 386)
- Deposition of ionising energy leading to population decline via mitochondrial dysfunction (AOP 387)
- Deposition of ionising energy  leading to population decline via programmed cell death (AOP 388)
- Oxygen-evolving complex damage leading to population decline via inhibition of photosynthesis (AOP 389)
- Ionizing radiation leads to reduced reproduction in Eisenia fetida via reduced spermatogenesis and cocoon hatchability (AOP 444)